Thermodynamics of the reactions of isocitrate lyase (EC 4.1.3.1), NIST TECRDB

isocitrate(aq) = succinate(aq) + glyoxylate(aq)
  Williams J.O.; Roche T.E.; McFadden B.A.; Biochemistry; 10 1384 (1971). Method: spectrophotometry. Buffer: Mops (0.10 mol dm-3) + NaOH.
  - K' 0.0023, T 303.15 K, pH 7.7, rating B
isocitrate(aq) = succinate(aq) + glyoxylate(aq)
  03RAN/VAN Method: spectophotometry.
  - K' 0.001, T 295.65 K, pH 7, rating B
isocitrate(aq) = succinate(aq) + glyoxylate(aq)
  Smith R.A.; Stamer J.R.; Gunslaus I.C.; Biochim. Biophys. Acta; 19 567 (1956). Method: chemical analysis and enzymatic assay. Buffer: Tris (0.05 mol dm-3).
  - K' 0.029, T 300.15 K, pH 7.6, rating B
isocitrate(aq) = succinate(aq) + glyoxylate(aq)
  Smith R.A.; Gunsalus I.C.; J. Biol. Chem.; 229 305 (1957). Method: spectrophotometry. Buffer: Tris (0.067 mol dm-3).
  - K' 0.029, T 300.15 K, pH 7.6, rating B